Organism: Homo sapiens
Source: Matrisome, functional category of intercellular communication
Parent category: ecm

Members (18):
1. , MUC1, MUC12, MUC13, MUC15, MUC16, MUC17, MUC19, MUC2, MUC20, MUC21, MUC3A, MUC4, MUC5AC, MUC5B, MUC6, MUC7, MUCL1

Category: mucin